Pathway figure: Function of Protein S-Palmitoylation in Immunity and Immune-Related Diseases
Paper: Function of Protein S-Palmitoylation in Immunity and Immune-Related Diseases. Yuqi Zhang, et al. Front Immunol. 2021;12:661202. PMC8453015, F3
Automatic matches of the figure's words to Homo sapiens gene names (unchecked): IRF3, TBK1, CGAS

Caption: Palmitoylation in the cGAS-STING pathway. Cytoplasmic DNA recognized by cyclic GMP-AMP synthase (cGAS) triggers the production of the second messenger cyclic GMP–AMP (cGAMP), which binds and activates the cyclic-dinucleotide sensor, stimulator of interferon genes (STING). cGAMP promotes the translocation of STING from the endoplasmic reticulum (ER) to the Golgi where palmitoylation of the STING cytoplasmic proximal cysteine residues occurs. This facilitates the recruitment of TANK-binding kinase 1 (TBK1) and transcription factor interferon regulatory factor 3 (IRF3), triggers IRF3 nuclear entry and induces type I interferon (IFN) transcription. The non-specific Zinc finger aspartic acid-histidine-histidine-cysteine domain-containing protein (zDHHC)- palmitoyl acyltransferases (PATs) covalent inhibitor 2-bromopalmitate (2-BP) and the STING-selective palmitoylation inhibitors (nitro-fatty acids (NO2-FAs), nitrofurans) all block STING palmitoylation and inhibit production of type I IFN. D-ceramide-C6, which disrupts lipid rafts, inhibits the activation of TBK1 and IRF3 also.
